BEX3: pathway-derived functional interactions
Reactome functional interaction network. Organism: Homo sapiens.

- BEX3 acts on [catalysis] CASP2, CASP3.
- BEX3 is functionally linked, without direction, to [same complex, shared input] NGF, NGFR, SORT1, YWHAE.